# The Trans Membrane Protein TMEM218 (TMEM218) Family (TC 9.B.438)

Transporter Classification Database family. Class 9: Incompletely Characterized Transport Systems; subclass 9.B: Putative transport proteins. 9 transport systems.

9.B.438.1.1  TMEM218 (TM218) of 115 aas and 3 TMSs in a 2 + 1 TMS arrangement.
  Example: TMEM218 of Homo sapiens
  Protein: TMEM218 (A2RU14) - Transmembrane protein 218 - Homo sapiens (Human) - 3 TMS - Membrane / Multi-pass membrane protein

9.B.438.1.2  Uncharacterized protein, TMEM218, of 165 aas and 3 TMSs in a 2 + 1 TMS arrangement.
  Example: UP of Blattella germanica (German cockroach)
  Protein: PSN41697.1 - hypothetical protein C0J52_20746 - Blattella germanica - 3 TMS

9.B.438.1.3  Uncharacterized TMEM218 protein of 125 aas and 3 TMSs in a 2 + 1 TMS arrangement.
  Example: UP of Trichonephila inaurata madagascariensis (Nephila madagascariensis)
  Protein: GFY59920.1 - transmembrane protein - Trichonephila inaurata madagascariensis - 3 TMS

9.B.438.1.4  TMEM218 of 141 aas and 3 TMSs in a 2 + 1 TMS arrangement.
  Example: TMEM218 of Lagopus leucura (white-tailed ptarmigan)
  Protein: XP_042738466.1 - transmembrane protein 218 - Lagopus leucura - 3 TMS

9.B.438.1.5  Uncharacterized protein of 256 aas with 3 - 5 TMSs in a 1 (small) + 2 + 1 (large) + 1 (medium) TMS arrangement.
  Example: UP of Ampulex compressa
  Protein: KAG7207183.1 - hypothetical protein KM043_008870 - Ampulex compressa - 5 TMS

9.B.438.1.6  Uncharacterized protein of 158 aas and 3 TMSs in a 2 + 1 TMS arrangement.
  Example: UP of Chlamydomonas schloesseri
  Protein: KAG2427007.1 - hypothetical protein HYH02_014653 - Chlamydomonas schloesseri - 3 TMS

9.B.438.1.7  Uncharacterized protein of 522 aas and up to 6 TMSs in a 2 + 2 + 2 TMS arrangement, where the first 4 TMSs are stronly hydrophilic and the last two potential TMSs are weakly hydrophobic. This region is at the N-terminus of the protein. The region showing sequence similarity with other TM218 homologs is TMSs 1 - 105.
  Example: UP of Dimorphilus gyrociliatus
  Protein: CAD5122424.1 - DgyrCDS10852 - Dimorphilus gyrociliatus - 6 TMS

9.B.438.1.8  Uncharacterized protein of 393 aas with up to 4 TMSs in a possible 1 + 2 + 1 TMS arrangement, where the last 3 TMSs are homologous to members of the TMEM218 Family. The first TMS occurs at about residue 245.
  Example: UP of Gonioctena quinquepunctata
  Protein: KAG5897927.1 - hypothetical protein JTB14_014041 - Gonioctena quinquepunctata - 4 TMS

9.B.438.1.9  Uncharacterized protein of 158 aas and 3 TMSs in a 2 + 1 TMS arrangement.
  Example: UP of Volvox reticuliferus
  Protein: GIL74008.1 - hypothetical protein Vretifemale_4082 - Volvox reticuliferus - 3 TMS